Cysteine Metabolism in Salmonella pan-reactome
Subsystem of iYS1720, a genome-scale metabolic model of Salmonella pan-reactome. It holds 15 reactions and 24 genes.

1. 3-mercaptopyruvate sulfurtransferase, EC 2.8.1.2
   Hydrogen cyanide + Mercaptopyruvate → H+ + Pyruvate + Thiocyanate  (cytosol)
   Genes: SseA

2. Sulfate adenyltransferase, EC 2.7.7.4
   ATP + GTP + H2O + Sulfate → Adenosine 5'-phosphosulfate + GDP + Phosphate + Diphosphate  (cytosol)
   Genes: CysN and CysD

3. Adenylyl-sulfate kinase, EC 2.7.1.25
   Adenosine 5'-phosphosulfate + ATP → ADP + H+ + 3'-Phosphoadenylyl sulfate  (cytosol)
   Genes: CysC

4. Phosphoadenylyl-sulfate reductase (thioredoxin), EC 1.8.4.8
   3'-Phosphoadenylyl sulfate + Reduced thioredoxin → 2 H+ + Adenosine 3',5'-bisphosphate + Sulfite + Oxidized thioredoxin  (cytosol)
   Genes: (CysH and TrxC) or (CysH and TrxA)

5. 3',5'-bisphosphate nucleotidase, EC 3.1.3.7, 3.1.3.97
   H2O + Adenosine 3',5'-bisphosphate → AMP + Phosphate  (cytosol)

6. Sulfite reductase (NADPH2), EC 1.8.1.2
   5 H+ + 3 NADPH + Sulfite → 3 H2O + Hydrogen sulfide + 3 NADP+  (cytosol)
   Genes: CysI and CysJ

7. Cysteine synthase, EC 2.5.1.47, 2.5.1.65
   O-Acetyl-L-serine + Hydrogen sulfide → Acetate + L-Cysteine + H+  (cytosol)
   Genes: CysK or CysM

8. Cysteine Desulfhydrase, EC 4.4.1.28, 4.4.1.8, 4.4.1.1
   L-Cysteine + H2O → Hydrogen sulfide + Ammonium + Pyruvate  (cytosol)

9. Cysteine Desulfhydrase, EC 4.4.1.28, 4.4.1.8, 4.4.1.1
   L-Cysteine + H2O → Hydrogen sulfide + Ammonium + Pyruvate  (cytosol)
   Genes: MetC or CysK or CysM or STM0458

10. Phosphoadenylyl-sulfate reductase (glutaredoxin), EC 1.8.4.8
   Glutaredoxin (reduced) + 3'-Phosphoadenylyl sulfate → Glutaredoxin (oxidized) + 2 H+ + Adenosine 3',5'-bisphosphate + Sulfite  (cytosol)
   Genes: (CysH and GrxA) or (CysH and GrxB) or (CysH and YdhD) or (CysH and GrxC)

11. Serine O-acetyltransferase, EC 2.3.1.30
   Acetyl-CoA + L-Serine ⇌ O-Acetyl-L-serine + CoA  (cytosol)
   Genes: CysE

12. S-sulfo-L-cysteine sulfite lyase
   2 Reduced glutathione + S-Sulfo-L-cysteine → L-Cysteine + Oxidized glutathione + H+ + Sulfite  (cytosol)

13. D-cysteine desulfhydrase, EC 4.4.1.15
   D-Cysteine + H2O → Hydrogen sulfide + Ammonium + Pyruvate  (cytosol)
   Genes: STM1953

14. Alanyl aminopeptidase (cys-gly), EC 3.4.11.2, 3.4.13.18, 3.4.11.23, 3.4.11.1, 3.4.13.-
   Cys Gly + H2O → L-Cysteine + Glycine  (cytosol)
   Genes: PepN or PepD or PepA or PepB

15. L-cysteine sulfinic acid desulfurase, EC 4.1.1.12, 4.4.1.1
   3-Sulfino-L-alanine + 2 H+ → L-Alanine + Sulfur dioxide  (cytosol)
   Genes: CsdA

Genes: CysC, SseA, CysH, TrxC, TrxA, GrxA, GrxB, YdhD, GrxC, CysN, CysD, CysE, CysI, CysJ, MetC, CysK, CysM, STM0458, STM1953, PepN, PepD, PepA, PepB, CsdA